EC 3.4.22.B72: SENP3 peptidase (BRENDA)
Reaction: The enzyme catalyzes the desumoylation of SUMO2 or SUMO3-modified target proteins, but has only weak activity against SUMO1 conjugates. SENP2 catalyzes deconjugation of SUMO2 from nucleophosmin 1.
Class: Hydrolases > Acting on peptide bonds (peptidases) > Cysteine endopeptidases
Synonyms: SENP3, sentrin-specific protease 3, small ubiquitin-like modifier-specific protease 3, SUMO-2/3-specific protease, SUMO-specific isopeptidase, SUMO-specific protease 3, SUMO-specific proteases 3, SUMO2/3-specific protease

Protein:
- Homo sapiens, Rattus norvegicus, Rattus norvegicus Sprague-Dawley, Mus musculus, Mus musculus ICR [Haindl 2008, Yun 2008, Yang 2015, Yu 2015, Guo 2013, Nayak 2014, Sun 2013, Ren 2014]
- Senp3 (G3V7S5); Rattus norvegicus [Liu 2016]
- Senp3 (Q9EP97); Mus musculus [Kuo 2008, Akiyama 2018, Yu 2018, Wu 2017]
- SENP3 (Q9H4L4); Homo sapiens [Huang 2009, Yan 2010, Han 2010, Klein 2009, Liu 2016]

Natural substrates and products:
- (SUMO-2)-nucleophosmin 1 conjugate + H2O -> SUMO-2 + nucleophosmin 1 (SENP3 as an essential factor for ribosome biogenesis. It is suggested that deconjugation of SUMO2 from nucleophosmin 1 (NPM1) by SENP3 is critically involved in 28S rRNA maturation); Homo sapiens [Haindl 2008]
- (SUMO-2)-p300 protein + H2O -> (SUMO-2) + p300 protein (removing SUMO2/3 from p300 enhances its binding to HIF-1alpha. SENP3 is a redox sensor that regulates hypoxia-inducible factor-1alpha transcriptional activity under oxidative stress through the de-SUMOylation of p300); Homo sapiens [Huang 2009]
- (SUMO-2/3)-promyelocytic leukemia protein + H2O -> SUMO-2/3 + promyelocytic leukemia protein (SENP3 appears to be a key mediator in mild oxidative stress-induced cell proliferation via regulation of the SUMOylation status of promyelocytic leukemia protein. SENP3-mediated de-conjugation of SUMO2/3 from PML is responsible for accelerated cell proliferation and decreased promyelocytic leukemia bodies under mild oxidative stress); Homo sapiens [Han 2010]
- (SUMO2)-Borealin protein + H2O -> SUMO2 + Borealin protein (Borealin is dynamically modified by SUMO2/3 during mitosis); Homo sapiens [Klein 2009]
- additional information; comment, then products: SUMO-2/3-conjugated targets are more successfully deconjugated by SENP3 than SUMO-1-containing species (not stated); Mus musculus, Mus musculus ICR [Yu 2015]
- SUMOylated FOXC2 + H2O -> FOXC2 + SUMO (deSUMOylation by enzyme SENP3); Homo sapiens [Ren 2014]
- SUMOylated GTPase Drp1 + H2O -> GTPase Drp1 + SUMO (the substrate is a key target for SENP3-mediated deSUMOylation); Homo sapiens [Guo 2013]
- SUMOylated RbBP5 + H2O -> RbBP5 + SUMO (deSUMOylation by enzyme SENP3, the protein is part of SET1/MLL complexes); Homo sapiens [Nayak 2014]

Substrates and products:
- (SUMO-2)-nucleophosmin 1 conjugate + H2O -> SUMO-2 + nucleophosmin 1; Homo sapiens [Haindl 2008]
- (SUMO-2)-p300 protein + H2O -> (SUMO-2) + p300 protein; Homo sapiens [Huang 2009]
- (SUMO-2/3)-promyelocytic leukemia protein + H2O -> SUMO-2/3 + promyelocytic leukemia protein; Homo sapiens [Han 2010]
- (SUMO-3)-hypoxia-inducible factor-1alpha protein + H2O -> SUMO-3 + hypoxia-inducible factor-1alpha protein (SENP3 can remove SUMO3, but not SUMO1 from hypoxia-inducible factor-1alpha protein); Homo sapiens [Huang 2009]
- (SUMO2)-Borealin protein + H2O -> SUMO2 + Borealin protein; Homo sapiens [Klein 2009]
- enzyme SENP3 deconjugates SUMO2/3 from protein substrates; products: (not stated); Mus musculus, Mus musculus ICR [Yu 2015]
- SUMO-2/3-conjugated targets are more successfully deconjugated by SENP3 than SUMO-1-containing species; products: (not stated); Mus musculus, Mus musculus ICR [Yu 2015]
- SUMOylated FOXC2 + H2O -> FOXC2 + SUMO (deSUMOylation by enzyme SENP3, deconjugation of SUMO2/3); Homo sapiens [Ren 2014]
- SUMOylated GTPase Drp1 + H2O -> GTPase Drp1 + SUMO (Drp1 is both SUMO-1 and SUMO-2/3 conjugated, SUMO-2/3-specific deSUMOylating by enzyme SENP3); Homo sapiens [Guo 2013]
- SUMOylated RbBP5 + H2O -> RbBP5 + SUMO (deSUMOylation by enzyme SENP3); Homo sapiens [Nayak 2014]
- SUMOylated transcription factor BACH2 + H2O -> ?; Mus musculus [Yu 2018]

Activators (+):
- B23/nucleophosmin (B23/nucleophosmin physically interacts with SENP3 and SENP5 and regulates their abundance. It thus plays a critical role in controlling the profile of SUMO conjugates within nucleoli through SENP3 and SENP5); Homo sapiens [Yun 2008]

Inhibitors (-):
- PERK activation is required for decreased SENP3 activity, overexpression of HA-tagged PERK causes loss of Flag-tagged SENP3 activity in HEK293 cells via a mechanism dependent on PERK kinase activity, which is blocked by overexpression of the PERK inhibitor p58IPK; Homo sapiens [Guo 2013]

Function:
- SENP3, a redox-sensitive SUMO2/3-specific protease; Homo sapiens [Ren 2014]
- the SUMO-2/3-specific protease SENP3 is degraded during oxygen/glucose deprivation, proteolysis of SENP3 requires PERK kinase activity, in vitro modeling of ischaemia, via a pathway involving the unfolded protein response kinase PERK and the lysosomal enzyme cathepsin B, overview. SENP3 degradation does not involve ubiquitination; Homo sapiens [Guo 2013]
- evolution (the enzyme is a member of the SUMO-specific protease family); Rattus norvegicus [Yang 2015]
- evolution the enzyme is a member of the small ubiquitin-like modifier-specific protease family; Mus musculus [Yu 2015]
- malfunction (depletion of SENP3 by short interfering RNA interferes with nucleolar ribosomal RNA processing and inhibits the conversion of the 32S rRNA species to the 28S form, thus phenocopying the processing defect observed on depletion of nucleophosmin 1 (NPM1)); Homo sapiens [Haindl 2008]
- malfunction (downregulation of SENP3 increases Drp1 SUMO-2/3ylation and decreases its mitochondrial association, which reduces Drp1-dependent cytochrome c release via reduced mitochondrial fission and fragmentation. Depletion of enzyme SENP3 prolongs GTPase Drp1 SUMOylation, which suppresses Drp1-mediated cytochrome c release and caspase-mediated cell death. SENP3 levels recover following reoxygenation after oxygen/glucose deprivation allowing deSUMOylation of Drp1, which facilitates Drp1 localization at mitochondria and promotes fragmentation and cytochrome c release. RNAi knockdown of SENP3 protects cells from reoxygenation-induced cell death via a mechanism that requires Drp1 SUMOylation); Homo sapiens [Guo 2013]
- malfunction (expression of mesenchymal marker genes and cell migration ability are enhanced in SENP3-overexpressing gastric cancer cells and attenuated in SENP3-knockdown cells); Homo sapiens [Ren 2014]
- malfunction (in the absence of SENP3, the association of menin and Ash2L with the DLX3 geneis impaired, leading to decreased H3K4 methylation and reduced recruitment of active RNA polymerase II); Homo sapiens [Nayak 2014]
- malfunction (upon depletion of SENP3 the amount of Borealin-SUMO2/3 conjugates is significantly increased); Homo sapiens [Klein 2009]
- metabolism (correlation between SENP3 expression and gastric cancer metastasis); Homo sapiens [Ren 2014]
- metabolism (molecular mechanisms of SUMOylation in the cellular response to oxygen/glucose deprivation, overview); Homo sapiens [Guo 2013]
- physiological function (SENP3 appears to be a key mediator in mild oxidative stress-induced cell proliferation via regulation of the SUMOylation status of promyelocytic leukemia protein); Homo sapiens [Han 2010]
- physiological function (SENP3 as an essential factor for ribosome biogenesis. It is suggested that deconjugation of SUMO2 from nucleophosmin 1 (NPM1) by SENP3 is critically involved in 28S rRNA maturation); Homo sapiens [Haindl 2008]
- physiological function (SENP3 is a pivotal regulator of regulatory T cells (Treg cells) that functions by controlling the SUMOylation and nuclear localization of transcription factor BACH2. Treg cell-specific deletion of Senp3 results in T cell activation, autoimmune symptoms and enhanced antitumor T cell responses. SENP3-mediated BACH2 deSUMOylation prevents the nuclear export of BACH2, thereby repressing the genes associated with CD4+ T effector cell differentiation and stabilizing Treg cell-specific gene signatures. SENP3 accumulation triggered by reactive oxygen species is involved in Treg cell-mediated tumor immunosuppression); Mus musculus [Yu 2018]
- physiological function (SENP3 is a redox sensor that regulates hypoxia-inducible factor-1alpha transcriptional activity under oxidative stress through the de-SUMOylation of p300); Homo sapiens [Huang 2009]
- physiological function (SUMO-specific isopeptidase SENP3 regulates MLL1/MLL2 methyltransferase complexes and controls osteogenic differentiation of and DLX3 and RUNX2 expression in human dental follicle stem cells. SUMO-specific isopeptidase SENP3 controls H3K4 methylation by regulating histone-modifying SET1/MLL complexes. SET1/MLL complexes are composed of a histone methyltransferase and the regulatory components WDR5, RbBP5, Ash2L, and DPY-30. MLL1/MLL2 complexes contain menin as additional component and are particularly important for the activationof HOX genes); Homo sapiens [Nayak 2014]
- physiological function (enzyme SENP3 may play an important role in the development of oral squamous cell carcinoma under oxidative stress); Homo sapiens [Sun 2013]
- physiological function (enzyme SENP3-mediated deSUMOylation of dynamin-related protein 1 promotes cell death following ischaemia); Homo sapiens [Guo 2013]
- physiological function (hepatic SENP3 is upregulated in a nonalcoholic fatty liver disease model in vivo and after loading hepatocytes with free fatty acids in vitro. SENP3 gene silencing is associated in vitro with amelioration of lipid accumulation and overexpression with enhancement of lipid accumulation); Rattus norvegicus [Liu 2016]
- physiological function (hepatic SENP3 is upregulated in nonalcoholic fatty liver disease patients and after loading hepatocytes with free fatty acids in vitro. SENP3 gene silencing is associated in vitro with amelioration of lipid accumulation and overexpression with enhancement of lipid accumulation. Among SENP3 related genes in nonalcoholic fatty liver disease, apoe, a2m and tnfrsf11b are regulated by SENP3 with free fatty acid stimulation); Homo sapiens [Liu 2016]
- physiological function (knockdown of SENP3 compromises tight junctions in Sertoli cells by destructing the permeability function with a concomitant decline in trans-epithelial electrical resistance in primary Sertoli cells. SENP3 knockdown disrupts F-actin architecture in Sertoli cells through intervening Rac1/CDC42-N-WASP-Arp2/3 signaling pathway and Profilin-1 abundance); Mus musculus [Wu 2017]
- physiological function (the enzyme potentiates the transcriptional activity of FOXC2 through deSUMOylation, in favor of the induction of specific mesenchymal gene expression in gastric cancer metastasis. And the enzyme upregulates the transcription of N-cadherin through deSUMOlyation of FOXC2); Homo sapiens [Ren 2014]
- physiological function the enzyme SENP3 is critical for maintaining the level of SUMOylated and un-SUMOylated substrates required for normal physiology because of its isopeptidase activity, whereby it cleaves the isopeptide bond between SUMO and substrate proteins, as a result, SENP3 may weaken the neuroprotective effect of SUMO-2/3; Mus musculus [Yu 2015]

Expression:
- correlation between the clinicopathological features and SENP3 expression, overview; Homo sapiens [Sun 2013]
- traumatic brain injury upregulates the enzyme expression in the brain, especially in the neurons and astrocytes (up-regulated); Mus musculus [Yu 2015]
- up-regulated (SENP3 is over-accumulated in a variety of primary human cancers including colon adenocarcinoma); Homo sapiens [Han 2010]
- up-regulated (expression of SUMO2/3-specific protease, SENP3 increases after treatment with 50 mM H2O2, and this increase occurs in a dose-dependent manner); Homo sapiens [Huang 2009]
- up-regulated (low doses of hydrogen peroxide induce an increase of the SENP3 protein); Homo sapiens [Han 2010]
- up-regulated (the enzyme is significantly upregulated in subarachnoid hemorrhage, the expression of SENP3 is increased in the brain cortex, in neurons, rather than astrocytes nor microglia); Rattus norvegicus [Yang 2015]

Localisation:
- cytoplasm (weak expression in cytoplasm); Homo sapiens [Han 2010]
- nucleolus; Homo sapiens [Sun 2013]
- nucleolus (SENP3 localizes within the granular component of the nucleolus, a subnucleolar compartment that contains B23/nucleophosmin); Homo sapiens [Yun 2008]
- nucleolus (reactive oxygen species cause SENP3 to redistribute from the nucleoli to the nucleoplasm, allowing it to regulate nuclear events); Homo sapiens [Huang 2009]
- nucleoplasm; Homo sapiens [Sun 2013]
- nucleoplasm (reactive oxygen species cause SENP3 to redistribute from the nucleoli to the nucleoplasm, allowing it to regulate nuclear events); Homo sapiens [Huang 2009]
- nucleus; Mus musculus, Homo sapiens [Yu 2015, Nayak 2014]
- nucleus (SENP3 is predominantly expressed in the nucleus of Sertoli and spermatocyte cells in adult mouse testis); Mus musculus [Wu 2017]
- nucleus (predominantly localized in the nucleus); Homo sapiens [Han 2010]
- nucleus (reactive oxygen species regulate enzyme SENP3 stability and localization. Reactive oxygen species induce SENP3 redistribution from the nucleoli to the nucleoplasm); Homo sapiens [Sun 2013]
- nucleus (the nucleolar SUMO-specific protease SENP3 is associated with nucleophosmin, a crucial factor in ribosome biogenesis); Homo sapiens [Haindl 2008]
- nucleus (within individual cells, Senp3 is confined to the nucleus); Mus musculus [Akiyama 2018]

Source tissue:
- astrocyte; Rattus norvegicus, Mus musculus [Yang 2015, Yu 2015]
- blood; Mus musculus [Wu 2017]
- blood plasma; Homo sapiens, Rattus norvegicus [Liu 2016]
- brain; Rattus norvegicus, Mus musculus [Yang 2015, Akiyama 2018]
- brain spatial and temporal expression patterns of SENP3, overview; Mus musculus [Yu 2015]
- CAL-27 cell; Homo sapiens [Sun 2013]
- carcinoma cell (the enzyme accumulates in a variety of cancers); Homo sapiens [Ren 2014]
- cerebral cortex; Rattus norvegicus [Yang 2015]
- cerebral cortex dynamic changes in SENP3 expression in the cerebral cortex and in its cellular localization in traumatic brain injury compared to normal, overview; Mus musculus [Yu 2015]
- colonic adenocarcinoma cell (SENP3 is over-accumulated in a variety of primary human cancers including colon adenocarcinoma. SENP3-mediated de-SUMO2/3 of promyelocytic leukemia might contribute to the development or progression of human cancers); Homo sapiens [Han 2010]
- embryonic fibroblast; Mus musculus [Kuo 2008]
- epithelium; Homo sapiens [Sun 2013]
- gastric cancer cell (correlation between SENP3 expression and gastric cancer metastasis); Homo sapiens [Ren 2014]
- HEK-293T cell; Homo sapiens [Huang 2009]
- HeLa cell; Homo sapiens [Huang 2009, Han 2010]
- HUVEC cell; Homo sapiens [Han 2010]
- immunohistochemical and expression anaysis of the enzyme in brain tissues, overview; Mus musculus [Yu 2015]
- liver; Homo sapiens, Rattus norvegicus [Liu 2016]
- MGC-803 cell; Homo sapiens [Ren 2014]
- microglia; Rattus norvegicus [Yang 2015]
- neuron; Rattus norvegicus, Mus musculus [Yang 2015, Yu 2015]
- oral mucosa; Homo sapiens [Sun 2013]
- oral squamous cell carcinoma cell (immunohistochemical evaluation of SENP3 in patients and oral epithelial tissue adjacent to tumor, overview); Homo sapiens [Sun 2013]
- Sertoli cell; Mus musculus [Wu 2017]
- SGC-7901 cell; Homo sapiens [Ren 2014]
- spermatocyte; Mus musculus [Wu 2017]
- testis; Mus musculus [Wu 2017]
- U2-OS cell; Homo sapiens [Nayak 2014]

Post-translational modification:
- phosphoprotein (the p19Arf protein triggers the sequential phosphorylation, polyubiquitination and rapid proteasomal degradation of Senp3, and this ability of p19Arf to accelerate Senp3 turnover also depends on the presence of nucleophosmin); Mus musculus [Kuo 2008]
- polyubiquitination (SUMO2/3 protease SENP3 is regulated by Hsc70-interacting protein (CHIP) and heat shock protein 90 (Hsp90)); Homo sapiens [Yan 2010]
- polyubiquitination (the p19Arf protein triggers the sequential phosphorylation, polyubiquitination and rapid proteasomal degradation of Senp3, and this ability of p19Arf to accelerate Senp3 turnover also depends on the presence of nucleophosmin); Mus musculus [Kuo 2008]

Variants:
- generation of HEK293T-sh-SENP3 stable cells; Homo sapiens [Ren 2014]

Stability:
- SENP3 is continuously degraded through the ubiquitin proteasome pathway under basal condition. Reactive oxygen species inhibit this degradation; Homo sapiens [Huang 2009]
- Senp3 is destabilized in an nucleophosmin-dependent manner by a process involving sequential p19Arf-induced Senp3 phosphorylation, ubiquitination and proteasomal degradation; Mus musculus [Kuo 2008]
- SENP3 is maintained at a low basal level under non-stress condition due to heat shock protein 90 (Hsp90)-independent Hsc70-interacting protein (CHIP)-mediated ubiquitination. Upon mild oxidative stress, SENP3 undergoes thiol modification, which recruits Hsp90. Hsp90/SENP3 association protects SENP3 from CHIP-mediated ubiquitination and subsequent degradation. This effect of Hsp90 requires the presence of CHIP; Homo sapiens [Yan 2010]

Cloning:
- co-expression of Flag-tagged SENP3 with HA-tagged endoplasmic reticulum kinase PERK in HEK293 cells. Overexpression of HA-PERK causes loss of Flag-SENP3 in HEK293 cells, which is blocked by overexpression of the PERK inhibitor p58IPK; Homo sapiens [Guo 2013]
- SENP3 quantitative real-time PCR expression analysis; Mus musculus [Yu 2015]

Names used:
- SENP3; Mus musculus, Homo sapiens, Rattus norvegicus [Kuo 2008, Huang 2009, Han 2010, Yun 2008, Yang 2015, Yu 2015, Guo 2013, Nayak 2014, Sun 2013, Ren 2014]
- sentrin-specific protease 3; Homo sapiens [Klein 2009]
- small ubiquitin-like modifier-specific protease 3; Rattus norvegicus [Yang 2015]
- SUMO-2/3-specific protease; Homo sapiens [Guo 2013]
- SUMO-specific isopeptidase; Homo sapiens [Nayak 2014]
- SUMO-specific protease 3; Rattus norvegicus [Yang 2015]
- SUMO-specific proteases 3; Mus musculus [Yu 2015]
- SUMO2/3-specific protease; Homo sapiens [Ren 2014]

References:
[Haindl 2008] Haindl, M.; Harasim, T.; Eick, D.; Muller, S. The nucleolar SUMO-specific protease SENP3 reverses SUMO modification of nucleophosmin and is required for rRNA processing (2008), EMBO Rep., 9, 273-279.
[Kuo 2008] Kuo, M.L.; den Besten, W.; Thomas, M.C.; Sherr, C.J. Arf-induced turnover of the nucleolar nucleophosmin-associated SUMO-2/3 protease Senp3 (2008), Cell Cycle, 7, 3378-3387.
[Huang 2009] Huang, C.; Han, Y.; Wang, Y.; Sun, X.; Yan, S.; Yeh, E.T.; Chen, Y.; Cang, H.; Li, H.; Shi, G.; Cheng, J.; Tang, X.; Yi, J. SENP3 is responsible for HIF-1 transactivation under mild oxidative stress via p300 de-SUMOylation (2009), EMBO J., 28, 2748-2762.
[Yan 2010] Yan, S.; Sun, X.; Xiang, B.; Cang, H.; Kang, X.; Chen, Y.; Li, H.; Shi, G.; Yeh, E.T.; Wang, B.; Wang, X.; Yi, J. Redox regulation of the stability of the SUMO protease SENP3 via interactions with CHIP and Hsp90 (2010), EMBO J., 29, 3773-3786.
[Han 2010] Han, Y.; Huang, C.; Sun, X.; Xiang, B.; Wang, M.; Yeh, E.T.; Chen, Y.; Li, H.; Shi, G.; Cang, H.; Sun, Y.; Wang, J.; Wang, W.; Gao, F.; Yi, J. SENP3-mediated de-conjugation of SUMO2/3 from promyelocytic leukemia is correlated with accelerated cell proliferation under mild oxidative stress (2010), J. Biol. Chem., 285, 12906-12915.
[Yun 2008] Yun, C.; Wang, Y.; Mukhopadhyay, D.; Backlund, P.; Kolli, N.; Yergey, A.; Wilkinson, K.D.; Dasso, M. Nucleolar protein B23/nucleophosmin regulates the vertebrate SUMO pathway through SENP3 and SENP5 proteases (2008), J. Cell Biol., 183, 589-595.
[Klein 2009] Klein, U.R.; Haindl, M.; Nigg, E.A.; Muller, S. RanBP2 and SENP3 function in a mitotic SUMO2/3 conjugation-deconjugation cycle on Borealin (2009), Mol. Biol. Cell, 20, 410-418.
[Yang 2015] Yang, Y.Q.; Li, H.; Zhang, X.; Wang, C.X.; Sun, Q.; Li, S.; Li, W.; Li, W.; Ding, K.; Liu, M.; Yu, Z.; Hang, C.H. Expression and cell distribution of SENP3 in the cerebral cortex after experimental subarachnoid hemorrhage in rats: a pilot study (2015), Cell. Mol. Neurobiol., 35, 407-416.
[Yu 2015] Yu, Z.; Li, H.; Yan, H.Y.; Yang, Y.Q.; Zhang, D.D.; Huang, L.T.; Xie, G.B.; Liu, M.; Tohti, M.; Hang, C.H. Expression and cell distribution of SENP3 in brain tissue after traumatic brain injury in mice: a pilot study (2015), Cell. Mol. Neurobiol., 35, 733-740.
[Guo 2013] Guo, C.; Hildick, K.L.; Luo, J.; Dearden, L.; Wilkinson, K.A.; Henley, J.M. SENP3-mediated deSUMOylation of dynamin-related protein 1 promotes cell death following ischaemia (2013), EMBO J., 32, 1514-1528.
[Nayak 2014] Nayak, A.; Viale-Bouroncle, S.; Morsczeck, C.; Muller, S. The SUMO-specific isopeptidase SENP3 regulates MLL1/MLL2 methyltransferase complexes and controls osteogenic differentiation (2014), Mol. Cell, 55, 47-58.
[Sun 2013] Sun, Z.; Hu, S.; Luo, Q.; Ye, D.; Hu, D.; Chen, F. Overexpression of SENP3 in oral squamous cell carcinoma and its association with differentiation (2013), Oncol. Rep., 29, 1701-1706.
[Ren 2014] Ren, Y.H.; Liu, K.J.; Wang, M.; Yu, Y.N.; Yang, K.; Chen, Q.; Yu, B.; Wang, W.; Li, Q.W.; Wang, J.; Hou, Z.Y.; Fang, J.Y.; Yeh, E.T.; Yang, J.; Yi, J. De-SUMOylation of FOXC2 by SENP3 promotes the epithelial-mesenchymal transition in gastric cancer cells (2014), Oncotarget, 5, 7093-7104.
[Akiyama 2018] Akiyama, H.; Nakadate, K.; Sakakibara, S.I. Synaptic localization of the SUMOylation-regulating protease SENP5 in the adult mouse brain (2018), J. Comp. Neurol., 526, 990-1005 .
[Yu 2018] Yu, X.; Lao, Y.; Teng, X.L.; Li, S.; Zhou, Y.; Wang, F.; Guo, X.; Deng, S.; Chang, Y.; Wu, X.; Liu, Z.; Chen, L.; Lu, L.M.; Cheng, J.; Li, B.; Su, B.; Jiang, J.; Li, H.B.; Huang, C.; Yi, J.; Zou, Q. SENP3 maintains the stability and function of regulatory T cells via BACH2 deSUMOylation (2018), Nat. Commun., 9, 3157 .
[Wu 2017] Wu, D.; Huang, C.J.; Khan, F.A.; Jiao, X.F.; Liu, X.M.; Pandupuspitasari, N.S.; Brohi, R.D.; Huo, L.J. SENP3 grants tight junction integrity and cytoskeleton architecture in mouse Sertoli cells (2017), Oncotarget, 8, 58430-58442 .
[Liu 2016] Liu, Y.; Yu, F.; Han, Y.; Li, Q.; Cao, Z.; Xiang, X.; Jiang, S.; Wang, X.; Lu, J.; Lai, R.; Wang, H.; Cai, W.; Bao, S.; Xie, Q. SUMO-specific protease 3 is a key regulator for hepatic lipid metabolism in non-alcoholic fatty liver disease (2016), Sci. Rep., 6, 37351 .